synaptonemal complex protein 2
KEGG ortholog K19529
Symbol: SYCP2

[Diseases]
Spermatogenic failure (H01282)

[Functional classification]
KEGG Orthology (KO) > Brite Hierarchies > Protein families: genetic information processing > Chromosome and associated proteins
Chromosome and associated proteins > Eukaryotic type > Meiosis-specific proteins > Synaptonemal complex

[Genes in model organisms]
Homo sapiens (human): SYCP2, SYCP2L
Mus musculus (house mouse): Sycp2, Sycp2l
Rattus norvegicus (rat): Sycp2l, Sycp2

[References]
Bolcun-Filas E et al. SYCE2 is required for synaptonemal complex assembly, double strand break repair, and homologous recombination. J Cell Biol 176:741-7 (2007) PMID:17339376
Winkel K et al. Protein SYCP2 provides a link between transverse filaments and lateral elements of mammalian synaptonemal complexes. Chromosoma 118:259-67 (2009) PMID:19034475
